Curated chemical-gene interactions, Comparative Toxicogenomics Database (part 4 of 19)
Organism: Rattus norvegicus

- [the compound Chloride results in increased abundance of the compound] which results in decreased cleavage of CTSB protein (PMID 34695510)
- [the compound Chloride results in increased abundance of the compound] which results in decreased expression of CTSB mRNA (PMID 34695510)
- NFE2L2 protein affects the reaction [[the compound Chloride results in increased abundance of the compound] which results in decreased cleavage of CTSB protein] (PMID 34695510)
- NFE2L2 protein affects the reaction [[the compound Chloride results in increased abundance of the compound] which results in decreased expression of CTSB mRNA] (PMID 34695510)
- brusatol inhibits the reaction [[the compound Chloride results in increased abundance of the compound] which results in decreased cleavage of CTSD protein] (PMID 34695510)
- brusatol inhibits the reaction [[the compound Chloride results in increased abundance of the compound] which results in decreased expression of CTSD mRNA] (PMID 34695510)
- [the compound Chloride results in increased abundance of the compound] which results in decreased cleavage of CTSD protein (PMID 34695510)
- [the compound Chloride results in increased abundance of the compound] which results in decreased expression of CTSD mRNA (PMID 34695510)
- NFE2L2 protein affects the reaction [[the compound Chloride results in increased abundance of the compound] which results in decreased cleavage of CTSD protein] (PMID 34695510)
- NFE2L2 protein affects the reaction [[the compound Chloride results in increased abundance of the compound] which results in decreased expression of CTSD mRNA] (PMID 34695510)
- brusatol inhibits the reaction [[the compound Chloride results in increased abundance of the compound] which results in decreased expression of CTSK mRNA] (PMID 34695510)
- [the compound Chloride results in increased abundance of the compound] which results in decreased expression of CTSK mRNA (PMID 34695510)
- NFE2L2 protein affects the reaction [[the compound Chloride results in increased abundance of the compound] which results in decreased expression of CTSK mRNA] (PMID 34695510)
- brusatol inhibits the reaction [[the compound Chloride results in increased abundance of the compound] which results in decreased expression of CTSS mRNA] (PMID 34695510)
- [the compound Chloride results in increased abundance of the compound] which results in decreased expression of CTSS mRNA (PMID 34695510)
- NFE2L2 protein affects the reaction [[the compound Chloride results in increased abundance of the compound] which results in decreased expression of CTSS mRNA] (PMID 34695510)
- Losartan inhibits the reaction [the compound results in decreased expression of CUBN protein] (PMID 24093454)
- [the compound Chloride results in increased abundance of the compound] which results in increased expression of CXADRL1 mRNA (PMID 39012411)
- [the compound Chloride results in increased abundance of the compound] which results in decreased expression of CXCL12 mRNA (PMID 39012411)
- the compound inhibits the reaction [Lipopolysaccharides results in increased expression of CXCL2 mRNA] (PMID 27496894)
- [the compound Chloride results in increased abundance of the compound] which results in decreased expression of CYB5B mRNA (PMID 39012411)
- [the compound Chloride results in increased abundance of the compound] which results in increased expression of CYB5D1 mRNA (PMID 39012411)
- agomelatine inhibits the reaction [[the compound Chloride results in increased abundance of the compound] which results in increased expression of CYBB mRNA] (PMID 37819390)
- [the compound Chloride results in increased abundance of the compound] which results in increased expression of CYBB mRNA (PMID 37819390)
- [the compound Chloride results in increased abundance of the compound] which results in increased expression of CYCS protein (PMID 34767868)
- the compound inhibits the reaction [TNF protein affects the localization of CYCS protein] (PMID 16263807)
- gamma-glutamylcysteine inhibits the reaction [[the compound Chloride results in increased abundance of the compound] which results in increased expression of CYCS protein] (PMID 34767868)
- Quercetin inhibits the reaction [the compound results in increased expression of CYCS mRNA] (PMID 36052148)
- Quercetin inhibits the reaction [the compound results in increased expression of CYCS protein] (PMID 36052148)
- diallyl disulfide inhibits the reaction [the compound results in decreased expression of CYGB protein] (PMID 39536426)
- Ascorbic Acid inhibits the reaction [the compound results in decreased expression of CYP11A1 mRNA] (PMID 15223132)
- [the compound Chloride results in increased abundance of the compound] which affects the expression of CYP11A1 mRNA (PMID 31654709, 32497815)
- [the compound Chloride results in increased abundance of the compound] which affects the expression of CYP11A1 protein (PMID 31654709)
- [the compound Chloride results in increased abundance of the compound] which results in decreased expression of CYP11A1 mRNA (PMID 26935153, 29527696)
- [the compound Chloride results in increased abundance of the compound] which results in decreased expression of CYP11A1 protein (PMID 32497815)
- Grape Seed Extract inhibits the reaction [[the compound Chloride results in increased abundance of the compound] which results in decreased expression of CYP11A1 mRNA] (PMID 26935153)
- royal jelly inhibits the reaction [[the compound Chloride results in increased abundance of the compound] which results in decreased expression of CYP11A1 mRNA] (PMID 29527696)
- [the compound Chloride results in increased abundance of the compound] which affects the expression of CYP17A1 protein (PMID 31654709)
- [the compound Chloride results in increased abundance of the compound] which results in decreased expression of CYP17A1 mRNA (PMID 26935153, 29527696, 31654709)
- Grape Seed Extract inhibits the reaction [[the compound Chloride results in increased abundance of the compound] which results in decreased expression of CYP17A1 mRNA] (PMID 26935153)
- royal jelly inhibits the reaction [[the compound Chloride results in increased abundance of the compound] which results in decreased expression of CYP17A1 mRNA] (PMID 29527696)
- wogonin inhibits the reaction [[the compound Chloride results in increased abundance of the compound] which results in decreased expression of CYP17A1 mRNA] (PMID 32781062)
- [the compound Chloride results in increased abundance of the compound] which results in increased expression of CYP24A1 mRNA (PMID 37244046)
- [the compound Chloride results in increased abundance of the compound] which results in increased expression of CYP24A1 protein (PMID 37244046)
- Calcium Carbonate inhibits the reaction [[the compound Chloride results in increased abundance of the compound] which results in increased expression of CYP24A1 mRNA] (PMID 37244046)
- Calcium Carbonate inhibits the reaction [[the compound Chloride results in increased abundance of the compound] which results in increased expression of CYP24A1 protein] (PMID 37244046)
- Calcium Carbonate promotes the reaction [Cholecalciferol inhibits the reaction [[the compound Chloride results in increased abundance of the compound] which results in increased expression of CYP24A1 mRNA]] (PMID 37244046)
- Calcium Carbonate promotes the reaction [Cholecalciferol inhibits the reaction [[the compound Chloride results in increased abundance of the compound] which results in increased expression of CYP24A1 protein]] (PMID 37244046)
- Cholecalciferol inhibits the reaction [[the compound Chloride results in increased abundance of the compound] which results in increased expression of CYP24A1 mRNA] (PMID 37244046)
- Cholecalciferol inhibits the reaction [[the compound Chloride results in increased abundance of the compound] which results in increased expression of CYP24A1 protein] (PMID 37244046)
- [the compound Chloride results in increased abundance of the compound] which results in decreased expression of CYP27B1 mRNA (PMID 37244046)
- [the compound Chloride results in increased abundance of the compound] which results in decreased expression of CYP27B1 protein (PMID 37244046)
- Calcium Carbonate promotes the reaction [Cholecalciferol inhibits the reaction [[the compound Chloride results in increased abundance of the compound] which results in decreased expression of CYP27B1 mRNA]] (PMID 37244046)
- Calcium Carbonate promotes the reaction [Cholecalciferol inhibits the reaction [[the compound Chloride results in increased abundance of the compound] which results in decreased expression of CYP27B1 protein]] (PMID 37244046)
- Cholecalciferol inhibits the reaction [[the compound Chloride results in increased abundance of the compound] which results in decreased expression of CYP27B1 mRNA] (PMID 37244046)
- Cholecalciferol inhibits the reaction [[the compound Chloride results in increased abundance of the compound] which results in decreased expression of CYP27B1 protein] (PMID 37244046)
- [the compound Chloride results in increased abundance of the compound] which results in increased expression of CYP2B15 mRNA (PMID 39012411)
- [the compound Chloride results in increased abundance of the compound] which results in increased expression of CYP2B21 mRNA (PMID 39012411)
- [the compound Chloride results in increased abundance of the compound] which results in increased expression of CYP2B3 mRNA (PMID 39012411)
- [the compound Chloride results in increased abundance of the compound] which results in increased expression of CYP2C11 mRNA (PMID 39012411)
- [the compound Chloride results in increased abundance of the compound] which results in increased expression of CYP2C13 mRNA (PMID 39012411)
- [the compound Chloride results in increased abundance of the compound] which results in increased expression of CYP2C7 mRNA (PMID 39012411)
- [the compound Chloride results in increased abundance of the compound] which results in increased expression of CYP2E1 mRNA (PMID 39012411)
- [the compound Chloride results in increased abundance of the compound] which results in decreased expression of CYP2U1 mRNA (PMID 39012411)
- [the compound Chloride results in increased abundance of the compound] which results in increased expression of CYP3A18 mRNA (PMID 39012411)
- [the compound Chloride results in increased abundance of the compound] which results in increased expression of CYP3A2 mRNA (PMID 39012411)
- [the compound Chloride results in increased abundance of the compound] which results in increased expression of CYP3A62 mRNA (PMID 39012411)
- [the compound Chloride results in increased abundance of the compound] which results in increased expression of CYP4A3 mRNA (PMID 39012411)
- [the compound Chloride results in increased abundance of the compound] which results in decreased expression of CYR61 mRNA (PMID 39012411)
- [the compound Chloride results in increased abundance of the compound] which results in increased expression of DAB1 mRNA (PMID 39012411)
- [the compound Chloride results in increased abundance of the compound] which results in decreased expression of DBN1 mRNA (PMID 39012411)
- [the compound Chloride results in increased abundance of the compound] which results in increased expression of DCHS1 mRNA (PMID 39012411)
- [the compound Chloride results in increased abundance of the compound] which results in decreased expression of DCLRE1A mRNA (PMID 39012411)
- [the compound Chloride results in increased abundance of the compound] which results in decreased expression of DCLRE1B mRNA (PMID 39012411)
- [the compound Chloride results in increased abundance of the compound] which results in decreased expression of DCUN1D2 mRNA (PMID 39012411)
- [the compound Chloride results in increased abundance of the compound] which results in decreased expression of DCUN1D4 mRNA (PMID 39012411)
- [the compound Chloride results in increased abundance of the compound] which results in increased expression of DDC mRNA (PMID 39012411)
- 2-(4-morpholinyl)-8-phenyl-4H-1-benzopyran-4-one inhibits the reaction [the compound results in increased expression of DDIT3 protein] (PMID 27658547)
- 4-phenylbutyric acid inhibits the reaction [[the compound Chloride results in increased abundance of the compound] which results in increased expression of DDIT3 mRNA] (PMID 38001299)
- 4-phenylbutyric acid inhibits the reaction [[the compound Chloride results in increased abundance of the compound] which results in increased expression of DDIT3 protein] (PMID 38001299)
- Acetylcysteine inhibits the reaction [the compound results in increased expression of DDIT3 protein] (PMID 27658547)
- bafilomycin A promotes the reaction [the compound results in increased expression of DDIT3 protein] (PMID 27658547)
- [the compound Chloride results in increased abundance of the compound] which results in increased expression of DDIT3 mRNA (PMID 38001299)
- [the compound Chloride results in increased abundance of the compound] which results in increased expression of DDIT3 protein (PMID 38001299)
- Chloroquine promotes the reaction [the compound results in increased expression of DDIT3 protein] (PMID 27658547)
- Gallic Acid inhibits the reaction [the compound results in increased expression of DDIT3 mRNA] (PMID 37886005)
- GSK3A protein affects the reaction [the compound results in increased expression of DDIT3 protein] (PMID 27658547)
- GSK3B protein affects the reaction [the compound results in increased expression of DDIT3 protein] (PMID 27658547)
- isoquercitrin inhibits the reaction [[the compound Chloride results in increased abundance of the compound] which results in increased expression of DDIT3 mRNA] (PMID 38001299)
- isoquercitrin inhibits the reaction [[the compound Chloride results in increased abundance of the compound] which results in increased expression of DDIT3 protein] (PMID 38001299)
- Lithium Chloride promotes the reaction [the compound results in increased expression of DDIT3 protein] (PMID 27658547)
- morin inhibits the reaction [the compound results in increased expression of DDIT3 mRNA] (PMID 38238535)
- Quercetin inhibits the reaction [the compound results in increased expression of DDIT3 mRNA] (PMID 35714484)
- Quercetin inhibits the reaction [the compound results in increased expression of DDIT3 protein] (PMID 35714484)
- rottlerin inhibits the reaction [the compound results in increased expression of DDIT3 protein] (PMID 27658547)
- TEMPOL-H inhibits the reaction [the compound results in increased expression of DDIT3 protein] (PMID 39522715)
- [the compound Chloride results in increased abundance of the compound] which results in decreased expression of DDX20 mRNA (PMID 39012411)
- [the compound Chloride results in increased abundance of the compound] which results in increased expression of DEGS2 mRNA (PMID 39012411)
- [the compound Chloride results in increased abundance of the compound] which results in decreased expression of DENND6A mRNA (PMID 39012411)
- [the compound Chloride results in increased abundance of the compound] which results in decreased expression of DERL3 mRNA (PMID 39012411)
- [the compound Chloride results in increased abundance of the compound] which results in increased expression of DES mRNA (PMID 39012411)
- [the compound Chloride results in increased abundance of the compound] which results in decreased expression of DET1 mRNA (PMID 39012411)
- [the compound Chloride results in increased abundance of the compound] which affects the expression of DGCR8 mRNA (PMID 39119833)
- [the compound Chloride results in increased abundance of the compound] which results in decreased expression of DGKE mRNA (PMID 39012411)
- [the compound Chloride results in increased abundance of the compound] which results in increased expression of DHFR mRNA (PMID 39012411)
- [the compound Chloride results in increased abundance of the compound] which results in increased expression of DHH mRNA (PMID 39012411)
- [the compound Chloride results in increased abundance of the compound] which affects the expression of DICER1 mRNA (PMID 39119833)
- [the compound Chloride results in increased abundance of the compound] which results in increased expression of DIO1 mRNA (PMID 39012411)
- [the compound Chloride results in increased abundance of the compound] which results in increased expression of DIRC2 mRNA (PMID 39012411)
- [the compound Chloride results in increased abundance of the compound] which results in decreased expression of DIXDC1 mRNA (PMID 39012411)
- [the compound Chloride results in increased abundance of the compound] which results in increased expression of DLK1 mRNA (PMID 39012411)
- [the compound Chloride results in increased abundance of the compound] which results in increased expression of DMRT2 mRNA (PMID 39012411)
- [the compound Chloride results in increased abundance of the compound] which results in increased expression of DNAH1 mRNA (PMID 39012411)
- [the compound Chloride results in increased abundance of the compound] which results in increased expression of DNAJA1 mRNA (PMID 39012411)
- [the compound Chloride results in increased abundance of the compound] which results in increased expression of DNAJA4 mRNA (PMID 39012411)
- [the compound Chloride results in increased abundance of the compound] which results in increased expression of DNAJB1 mRNA (PMID 39012411)
- [the compound Chloride results in increased abundance of the compound] which results in decreased expression of DNAJC28 mRNA (PMID 39012411)
- [the compound Chloride results in increased abundance of the compound] which results in decreased expression of DNAJC5G mRNA (PMID 39012411)
- [the compound Chloride results in increased abundance of the compound] which results in increased expression of DNASE1 mRNA (PMID 39012411)
- [the compound Chloride results in increased abundance of the compound] which affects the expression of DNMT1 mRNA (PMID 39119833)
- [the compound Chloride results in increased abundance of the compound] which affects the expression of DNMT3A mRNA (PMID 39119833)
- [the compound Chloride results in increased abundance of the compound] which results in increased expression of DNMT3B mRNA (PMID 39012411)
- [the compound Chloride results in increased abundance of the compound] which results in decreased expression of DOK1 mRNA (PMID 39012411)
- Sitagliptin Phosphate inhibits the reaction [the compound results in increased expression of DPP4 protein] (PMID 33453244)
- [the compound Chloride results in increased abundance of the compound] which results in decreased expression of DPYSL3 mRNA (PMID 39012411)
- [the compound Chloride results in increased abundance of the compound] which results in increased expression of DRC1 mRNA (PMID 39012411)
- the compound inhibits the reaction [SCH 23390 binds to DRD1 protein] (PMID 9109525)
- the compound inhibits the reaction [3-N-methylspiperone binds to DRD2 protein] (PMID 9109525)
- the compound inhibits the reaction [3-N-methylspiperone binds to DRD3 protein] (PMID 10215675)
- the compound inhibits the reaction [3-N-methylspiperone binds to DRD4 protein] (PMID 10215675)
- [the compound Chloride results in increased abundance of the compound] which results in decreased expression of DSE mRNA (PMID 39012411)
- [the compound Chloride results in increased abundance of the compound] which results in decreased expression of DSTYK mRNA (PMID 39012411)
- Acetylcysteine inhibits the reaction [the compound results in increased expression of DUSP1 mRNA] (PMID 18573614)
- Acetylcysteine inhibits the reaction [the compound results in increased expression of DUSP1 protein] (PMID 18573614)
- [the compound Chloride results in increased abundance of the compound] which results in decreased expression of DUSP1 mRNA (PMID 39012411)
- Glutathione inhibits the reaction [the compound results in increased expression of DUSP1 mRNA] (PMID 18573614)
- Glutathione inhibits the reaction [the compound results in increased expression of DUSP1 protein] (PMID 18573614)
- SB 203580 inhibits the reaction [the compound results in increased expression of DUSP1 mRNA] (PMID 18573614)
- SB 203580 inhibits the reaction [the compound results in increased expression of DUSP1 protein] (PMID 18573614)
- [the compound Chloride results in increased abundance of the compound] which results in decreased expression of DUSP12 mRNA (PMID 39012411)
- [the compound Chloride results in increased abundance of the compound] which results in increased expression of DUSP13 mRNA (PMID 39012411)
- [the compound Chloride results in increased abundance of the compound] which results in decreased expression of DYRK3 mRNA (PMID 39012411)
- [the compound Chloride results in increased abundance of the compound] which results in increased expression of EAF1 mRNA (PMID 39012411)
- [the compound Chloride results in increased abundance of the compound] which results in increased expression of EBF2 mRNA (PMID 39012411)
- [the compound Chloride results in increased abundance of the compound] which results in increased expression of EDA protein (PMID 38712533)
- the compound promotes the reaction [EDN1 protein results in increased metabolism of Phosphatidylinositols] (PMID 9439784)
- the compound promotes the reaction [EDN2 protein results in increased metabolism of Phosphatidylinositols] (PMID 9439784)
- the compound promotes the reaction [EDN3 protein results in increased metabolism of Phosphatidylinositols] (PMID 9439784)
- [the compound Chloride results in increased abundance of the compound] which results in decreased expression of EFNA4 mRNA (PMID 39012411)
- [the compound Chloride results in increased abundance of the compound] which results in increased expression of EGR2 mRNA (PMID 39012411)
- [the compound Chloride results in increased abundance of the compound] which results in decreased expression of EHD4 mRNA (PMID 39012411)
- 2-(4-morpholinyl)-8-phenyl-4H-1-benzopyran-4-one inhibits the reaction [the compound results in decreased phosphorylation of EIF2A protein] (PMID 27658547)
- 4-phenylbutyric acid inhibits the reaction [[the compound Chloride results in increased abundance of the compound] which results in increased expression of EIF2A mRNA] (PMID 38001299)
- 4-phenylbutyric acid inhibits the reaction [[the compound Chloride results in increased abundance of the compound] which results in increased expression of EIF2A protein] (PMID 38001299)
- Acetylcysteine inhibits the reaction [the compound results in decreased phosphorylation of EIF2A protein] (PMID 27658547)
- [the compound Chloride results in increased abundance of the compound] which results in increased expression of EIF2A mRNA (PMID 38001299)
- [the compound Chloride results in increased abundance of the compound] which results in increased expression of EIF2A protein (PMID 38001299)
- isoquercitrin inhibits the reaction [[the compound Chloride results in increased abundance of the compound] which results in increased expression of EIF2A mRNA] (PMID 38001299)
- isoquercitrin inhibits the reaction [[the compound Chloride results in increased abundance of the compound] which results in increased expression of EIF2A protein] (PMID 38001299)
- Quercetin inhibits the reaction [the compound results in increased expression of EIF2A protein] (PMID 35714484)
- 4-phenylbutyric acid inhibits the reaction [[the compound Chloride results in increased abundance of the compound] which results in increased expression of EIF2AK3 mRNA] (PMID 38001299)
- 4-phenylbutyric acid inhibits the reaction [[the compound Chloride results in increased abundance of the compound] which results in increased expression of EIF2AK3 protein] (PMID 38001299)
- Bacitracin promotes the reaction [[the compound Chloride results in increased abundance of the compound] which results in increased expression of EIF2AK3 protein] (PMID 30696534)
- [the compound Chloride results in increased abundance of the compound] which results in increased expression of EIF2AK3 mRNA (PMID 30696534, 38001299)
- [the compound Chloride results in increased abundance of the compound] which results in increased expression of EIF2AK3 protein (PMID 30696534, 38001299)
- isoquercitrin inhibits the reaction [[the compound Chloride results in increased abundance of the compound] which results in increased expression of EIF2AK3 mRNA] (PMID 38001299)
- isoquercitrin inhibits the reaction [[the compound Chloride results in increased abundance of the compound] which results in increased expression of EIF2AK3 protein] (PMID 38001299)
- morin inhibits the reaction [the compound results in increased phosphorylation of EIF2AK3 protein] (PMID 38238535)
- Quercetin inhibits the reaction [the compound results in increased expression of EIF2AK3 mRNA] (PMID 35714484)
- Quercetin inhibits the reaction [the compound results in increased expression of EIF2AK3 protein] (PMID 35714484)
- ursodoxicoltaurine affects the reaction [[the compound Chloride results in increased abundance of the compound] which results in increased expression of EIF2AK3 protein] (PMID 30696534)
- ursodoxicoltaurine inhibits the reaction [[the compound Chloride results in increased abundance of the compound] which results in increased expression of EIF2AK3 mRNA] (PMID 30696534)
- Quercetin inhibits the reaction [the compound results in increased expression of EIF2S1 mRNA] (PMID 35714484)
- [the compound Chloride results in increased abundance of the compound] which results in decreased expression of EIF4E3 mRNA (PMID 39012411)
- Sirolimus inhibits the reaction [the compound results in increased phosphorylation of EIF4EBP1 protein] (PMID 21933187)
- [the compound Chloride results in increased abundance of the compound] which results in increased expression of ELAVL4 mRNA (PMID 39012411)
- [the compound Chloride results in increased abundance of the compound] which results in decreased expression of ENDOD1 mRNA (PMID 39012411)
- [the compound Chloride results in increased abundance of the compound] which results in increased expression of ENGASE mRNA (PMID 39012411)
- [the compound Chloride results in increased abundance of the compound] which results in increased expression of ENY2 mRNA (PMID 39012411)
- [the compound Chloride results in increased abundance of the compound] which results in increased expression of EPB41L3 mRNA (PMID 39012411)
- [the compound Chloride results in increased abundance of the compound] which results in decreased expression of EPHB6 mRNA (PMID 39012411)
- [the compound Chloride results in increased abundance of the compound] which results in increased expression of ERF mRNA (PMID 39012411)
- 4-phenylbutyric acid inhibits the reaction [[the compound Chloride results in increased abundance of the compound] which results in increased expression of ERN1 mRNA] (PMID 38001299)
- 4-phenylbutyric acid inhibits the reaction [[the compound Chloride results in increased abundance of the compound] which results in increased expression of ERN1 protein] (PMID 38001299)
- [the compound Chloride results in increased abundance of the compound] which results in increased expression of ERN1 mRNA (PMID 38001299)
- [the compound Chloride results in increased abundance of the compound] which results in increased expression of ERN1 protein (PMID 38001299)
- isoquercitrin inhibits the reaction [[the compound Chloride results in increased abundance of the compound] which results in increased expression of ERN1 mRNA] (PMID 38001299)
- isoquercitrin inhibits the reaction [[the compound Chloride results in increased abundance of the compound] which results in increased expression of ERN1 protein] (PMID 38001299)
- Quercetin inhibits the reaction [the compound results in increased expression of ERN1 mRNA] (PMID 35714484)
- Quercetin inhibits the reaction [the compound results in increased expression of ERN1 protein] (PMID 35714484)
- [the compound Chloride results in increased abundance of the compound] which results in increased expression of ERN2 protein (PMID 38712533)
- [the compound Chloride results in increased abundance of the compound] which results in decreased expression of ESAM mRNA (PMID 39012411)
- the compound promotes the reaction [Estradiol results in increased expression of ESR1 mRNA] (PMID 24236210)
- Estradiol promotes the reaction [the compound results in increased expression of ESR1 mRNA] (PMID 24236210)
- [the compound Chloride results in increased abundance of the compound] which results in decreased expression of ETV5 mRNA (PMID 39012411)
- [the compound Chloride results in increased abundance of the compound] which results in decreased expression of EZH2 mRNA (PMID 39012411)
- [the compound Chloride results in increased abundance of the compound] which results in increased expression of FABP1 mRNA (PMID 39012411)
- [the compound Chloride results in increased abundance of the compound] which results in decreased expression of FAM111A mRNA (PMID 39012411)
- [the compound Chloride results in increased abundance of the compound] which results in decreased expression of FAM117B mRNA (PMID 39012411)
- [the compound Chloride results in increased abundance of the compound] which results in decreased expression of FAM13B mRNA (PMID 39012411)
- [the compound Chloride results in increased abundance of the compound] which results in increased expression of FAM151A mRNA (PMID 39012411)

Compound: Cadmium (MeSH D002104)
